inosine-5'-phosphate biosynthesis II

Organism: Mus musculus
Source: MouseCyc (gene list; steps from MetaCyc)

Identifier: PWY-6124
Synonyms: IMP biosynthesis II
Pathway class: Inosine-5'-phosphate Biosynthesis
Part of: superpathway of purine nucleotides de novo biosynthesis I
Linked pathways: 5-amino-1-(5-phospho-β-D-ribosyl)imidazole -> 5-Aminoimidazole Ribonucleotide Biosynthesis
Expected taxonomic range: Eukaryota
Key reactions: phosphoribosylaminoimidazole carboxylase
References: PMID 9500840, 10877846, 9143321

Summary (from the reference record of this pathway):
De novo biosynthesis of purines starts with the synthesis of IMP, which can be converted to all other purines.

In the bacterium Escherichia coli IMP is synthesized from 5-amino-1-(5-phospho-β-D-ribosyl)imidazole in 6 steps (see inosine-5'-phosphate biosynthesis I). In eukaryotes the pathway consists of only 5 steps. The difference is in the first two steps, which are replaced in eukaryotes with a single reaction.

The first 3 steps of this pathway are catalyzed in the yeast Saccharomyces cerevisiae by individual enzymes, while the last two steps are catalyzed by a single multifunctional enzyme|. Saccharomyces cerevisiae possesses two isozymes of the multifunctional enzyme, encoded by the ADE16 and ADE17 genes. While these isozymes are indistinguishable with respect to activity, cellular location and subunit structure, they do differ in expression levels, and Ade17 is the major isozyme, accounting for approximately 90% activity [PMID 10877846, 9143321].

Reactions in order:
1. 5-amino-1-(5-phospho-β-D-ribosyl)imidazole + CO2 <=> 2 H+ + 5-amino-1-(5-phospho-D-ribosyl)imidazole-4-carboxylate (EC 4.1.1.21; AIRCARBOXY-RXN)
2. ATP + 5-amino-1-(5-phospho-D-ribosyl)imidazole-4-carboxylate + L-aspartate => H+ + ADP + phosphate + 5'-phosphoribosyl-4-(N-succinocarboxamide)-5-aminoimidazole (EC 6.3.2.6; SAICARSYN-RXN)
3. 5'-phosphoribosyl-4-(N-succinocarboxamide)-5-aminoimidazole => fumarate + 5-amino-1-(5-phospho-D-ribosyl)imidazole-4-carboxamide (EC 4.3.2.2; AICARSYN-RXN)
4. an N10-formyltetrahydrofolate + 5-amino-1-(5-phospho-D-ribosyl)imidazole-4-carboxamide => a tetrahydrofolate + 5-formamido-1-(5-phospho-D-ribosyl)-imidazole-4-carboxamide (EC 2.1.2.3; AICARTRANSFORM-RXN)
5. 5-formamido-1-(5-phospho-D-ribosyl)-imidazole-4-carboxamide => IMP + H2O (EC 3.5.4.10; IMPCYCLOHYDROLASE-RXN)

Genes (3): Paics, Adsl, Atic
